Reaction: maltopentaose (MNXM1092277) + beta-D-fructose (MNXM1364098) = alpha-maltohexaose (MNXM1093344) + H2O (WATER)
Mass and charge balanced.
Compounds:
- maltopentaose (MNXM1092277; chebi:62006), C30H52O26, charge 0, SMILES O=C[C@H](O)[C@@H](O)[C@H](O[C@H]1O[C@H](CO)[C@@H](O[C@H]2O[C@H](CO)[C@@H](O[C@H]3O[C@H](CO)[C@@H](O[C@H]4O[C@H](CO)[C@@H](O)[C@H](O)[C@H]4O)[C@H](O)[C@H]3O)[C@H](O)[C@H]2O)[C@H](O)[C@H]1O)[C@H](O)CO
- beta-D-fructose (MNXM1364098; chebi:28645), C6H12O6, charge 0, SMILES OC[C@H]1O[C@](O)(CO)[C@@H](O)[C@@H]1O
- alpha-maltohexaose (MNXM1093344; chebi:61953), C36H62O31, charge 0, SMILES OC[C@H]1O[C@H](O[C@H]2[C@H](O)[C@@H](O)[C@@H](O[C@H]3[C@H](O)[C@@H](O)[C@@H](O[C@H]4[C@H](O)[C@@H](O)[C@@H](O[C@H]5[C@H](O)[C@@H](O)[C@@H](O[C@H]6[C@H](O)[C@@H](O)[C@@H](O)O[C@@H]6CO)O[C@@H]5CO)O[C@@H]4CO)O[C@@H]3CO)O[C@@H]2CO)[C@H](O)[C@@H](O)[C@@H]1O
- H2O (WATER; mnx:WATER), H2O, charge 0, SMILES [H]O[H]

The same reaction in each source database:
- BiGG: D-Fructose + Maltopentaose = H2O H2O + Maltohexaose

Names: Alpha-Amylase

Source identifiers: BiGG HMR_8574
MetaNetX MNXR158866
